MNXR192352: reaction in the MetaNetX namespace

Reaction: Prekinamycin (MNXM1106148) = Stealthin C (MNXM1111617)
Not balanced or not checked.

The same reaction in each source database:
- KEGG R06673: Stealthin C <=> Prekinamycin
